Pathway: lipoprotein biosynthesis (diacylglyceryl transfer)
Organism: Francisella tularensis subsp. holarctica (strain FTNF002-00 / FTA)

Class: Protein modification

Member: Phosphatidylglycerol--prolipoprotein diacylglyceryl transferase, gene lgt (FTA_0756), UniProt A7NB79, EC 2.5.1.145
  L-cysteinyl-[prolipoprotein] + a 1,2-diacyl-sn-glycero-3-phospho-(1'-sn-glycerol) = an S-1,2-diacyl-sn-glyceryl-L-cysteinyl-[prolipoprotein] + sn-glycerol 1-phosphate + H(+) [RHEA:56712]
  Location: Cell inner membrane; Multi-pass membrane protein
  Evidence for the pathway: by sequence model
